MNXR199985: reaction in the MetaNetX namespace

Reaction: acetyl-CoA (MNXM1104266) + (3-aminopropyl)(L-aspartyl-1-amino)phosphoryl-5'-adenosine (MNXM31027) = 5'-O-{(3-acetylaminopropoxy)[L-alpha-aspartyl)amino]phosphoryl}adenosine (MNXM1559862) + CoA (MNXM727276)
Mass and charge balanced.
Compounds:
- acetyl-CoA (MNXM1104266; chebi:57288), C23H34N7O17P3S, charge -4, SMILES CC(=O)SCCNC(=O)CCNC(=O)[C@H](O)C(C)(C)COP(=O)([O-])OP(=O)([O-])OC[C@H]1O[C@@H](N2C=NC3=C2N=CN=C3N)[C@H](O)[C@@H]1OP(=O)([O-])[O-]
- (3-aminopropyl)(L-aspartyl-1-amino)phosphoryl-5'-adenosine (MNXM31027; chebi:60869), C17H27N8O9P, charge 0, SMILES NCCCOP(=O)(NC(=O)[C@@H](N)CC(=O)O)OC[C@H]1O[C@@H](N2C=NC3=C(N)N=CN=C32)[C@H](O)[C@@H]1O
- 5'-O-{(3-acetylaminopropoxy)[L-alpha-aspartyl)amino]phosphoryl}adenosine (MNXM1559862; metacycM:CPD-25936), C19H29N8O10P, charge 0, SMILES CC(=O)NCCCOP(=O)(NC(=O)[C@@H]([NH3+])CC(=O)[O-])OC[C@H]1O[C@@H](N2C=NC3=C(N)N=CN=C32)[C@H](O)[C@@H]1O
- CoA (MNXM727276; chebi:57287), C21H32N7O16P3S, charge -4, SMILES CC(C)(COP(=O)([O-])OP(=O)([O-])OC[C@H]1O[C@@H](N2C=NC3=C2N=CN=C3N)[C@H](O)[C@@H]1OP(=O)([O-])[O-])[C@@H](O)C(=O)NCCC(=O)NCCS
EC numbers: 2.3.1

The same reaction in each source database:
- MetaCyc RXN-23337: acetyl-CoA + 5'-O-{(3-aminopropoxy)[L-alpha-aspartyl)amino]phosphoryl}adenosine => 5'-O-{(3-acetylaminopropoxy)[L-alpha-aspartyl)amino]phosphoryl}adenosine + coenzyme A + H+
